# Carbenicillin Action Pathway (SMP0175240, PW176931)

Organism: Escherichia coli
Category: Metabolite Pathway / Drug Action

## Summary
Carbenicillin is a broad-spectrum semisynthetic penicillin derivative used parenterally. Carbenicillin exhibits anti-bacterial actions. It works by binding to and inhibiting bacterial penicillin-binding proteins (PBPs) Upon binding to PBPs, ertapenem inhibits bacterial cell wall synthesis by interfering with the lengthening and strengthening of the peptidoglycan portion of the cell wall, thereby inhibiting cell wall synthesis.

## Proteins
Penicillin-binding protein 1A (mrcA, P02918)

## Compounds and other labels in the diagram
Carbenicillin; D-Alanine; D-Aspartic acid; Penicillin; Peptide

## References
PMID 29126136, PMID 32119447, PMID 3882429, PMID 9278503, PMID 16738553